Relations of Homo sapiens methylglyoxal in Recon X, through Pathway Commons
The pairs below are inferred automatically from reactions and complexes. Any citations are for those, not for the pair itself.

methylglyoxal is produced from (R)-lactaldehyde [PMID 2296157, 15987839]; (S)-lactaldehyde [PMID 2296157, 15987839]; ammonioacetone [PMID 10328770, 12878330]; glyceraldehyde 3-phosphate(2-) [PMID 1537826, 8853285, 16037240]; glycerone phosphate(2-) [PMID 1537826, 8853285, 16037240]; hydroxyacetone [PMID 1537826, 8853285, 16037240]; pyruvate [PMID 6014, 20958, 4383524, 4391087, 7107625, 7107626 and 3 more].
methylglyoxal is used to produce (R)-S-lactoylglutathionate(1-) [PMID 7684374, 8449929, 9705294]; (R)-lactaldehyde [PMID 2296157, 9823300, 12071861, 15987839]; hydroxyacetone [PMID 1537826, 9823300, 12071861]; pyruvate [PMID 6014, 20958, 4383524, 4391087, 7107625, 7107626 and 3 more].
methylglyoxal reacts with glutathionate(1-) [PMID 7684374, 8449929, 9705294].